Pathway: spermidine biosynthesis
Organism: Klebsiella variicola (strain 342) (Klebsiella pneumoniae)

Class: Amine and polyamine biosynthesis

Sub-pathway: spermidine from putrescine
Step 1 of 1: Polyamine aminopropyltransferase, gene speE (KPK_4611), UniProt B5Y1R1, EC 2.5.1.16
  S-adenosyl 3-(methylsulfanyl)propylamine + putrescine = S-methyl-5'-thioadenosine + spermidine + H(+) [RHEA:12721]
  Location: Cytoplasm
  Function: Catalyzes the irreversible transfer of a propylamine group from the amino donor S-adenosylmethioninamine (decarboxy-AdoMet) to putrescine (1,4-diaminobutane) to yield spermidine.
  Evidence for the pathway: by sequence model
